A compound

## Properties
  Formula: C20H32O3
  Exact mass: 320.2351
  Mol weight: 320.4663

## Pathways
  Arachidonic acid metabolism (map00590)

## Classification
  Lipids > FA  Fatty acyls > FA03 Eicosanoids > FA0306 Hydroxy/hydroperoxyeicosatetraenoic acids

Name of this compound: 9(S)-HETE
KEGG compound C14779
Also called: (5Z,7E,11Z,14Z)-(9S)-9-Hydroxyeicosa-5,7,11,14-tetraenoic acid; (5Z,7E,11Z,14Z)-(9S)-9-Hydroxyicosa-5,7,11,14-tetraenoic acid

## Cross-references
  CAS: 107656-13-3
  PubChem: 17395777
  ChEBI: 34495
  LIPIDMAPS: LMFA03060027
  KNApSAcK: C00000420
  NIKKAJI: J852.254E
